Relations of Homo sapiens CDKN2A in PhosphoSitePlus, through Pathway Commons

CDKN2A has its phosphorylation controlled by ATR [PMID 12529334, 20152798, 21270107, 24719451, 28120917]; IKBKB [PMID 12529334, 20152798, 21270107]; PRKCA [PMID 23308265, 25723571, 29728595].